Pathway figure: The stress-activated p38 MAPK pathway contributes to tumor resistance against targeted therapies and chemotherapies in cancers
Paper: Molecular Mechanisms Underlying Autophagy-Mediated Treatment Resistance in Cancer. Cally J. Ho, et al. Cancers (Basel). 2019 Nov;11(11):1775. PMC6896088, F2
Candidate Mus musculus genes, from OCR of the figure and alias matching: Cd276, ap, Apk, Dusp10

Caption: The stress-activated p38 MAPK pathway contributes to tumor resistance against targeted therapies and chemotherapies in cancers. (a) Overexpression of the human epidermal growth factor receptor 2 (HER2) protein has been observed in cancers, like breast, and has been associated with the aberrant activation of growth and survival pathways, like AKT signaling and ERK signaling. The HER2-targeted antibody trastuzumab binds to the extracellular domain of HER2 and inhibits HER2 dimerization and HER2-mediated signaling events, consequently mitigating tumorigenesis. Ectopic activation of the p38 MAPK pathway in HER2-overexpressing (HER2+) breast cancers can confer resistance to trastuzumab by promoting cell growth and survival independent of HER2 activity []. To date, the mechanisms underlying the relationship between HER2 signaling and p38 MAPK remain unknown. (b) Resistance to chemotherapies, like cisplatin and dacarbazine, have also been associated with p38 MAPK activity in melanoma cells. Chemotherapy-induced cellular stress activates the p38 MAPK pathway, and this results in the activation of cellular repair mechanisms that promote tumor cell growth and survival. Activation of p38 MAPK is further sustained by the immune checkpoint molecule, CD276/B7-H3, which inhibits the p38 MAPK-negative regulator dual specificity protein phosphatase 10 (DUSP10) []. To date, the mechanistic relationship between CD276/B7-H3 activity and DUSP10 inhibition remains unknown.
